Reaction: Phoenicoxanthin = all-trans-(3S,3'S)-astaxanthin
Not balanced or not checked.

The same reaction in each source database:
- ModelSEED: Adonirubin = Astaxanthin

Names: phoenicoxanthin,NADH:oxygen 3'-oxidoreductase; BETA-OHASE 1 (BETA-HYDROXYLASE 1); R07572; beta-carotene hydroxylase; BETA-OHASE 1 (BETA-HYDROXYLASE 1); beta-carotene hydroxylase; R_R07572_c
EC numbers: 1.14.13.-; 1.14.13.129 (Transferred entry: 1.14.15.24)
Source identifiers: ModelSEED rxn07403, ModelSEED rxn31344
MetaNetX MNXR135596
